A compound

Properties:
  Formula: C30H48O3
  Exact mass: 456.3603
  Mol weight: 456.70

The compound described above: Soyasapogenol E
KEGG compound C17420

Cross-references:
  CAS: 6750-59-0
  PubChem: 96023770
  ChEBI: 62444
  KNApSAcK: C00043018
  J-GLOBAL: J16.276K
